An enzyme

Name of this enzyme: Deleted entry
EC 2.7.1.139
Class: Transferases > Transferring phosphorus-containing groups > Phosphotransferases with an alcohol group as acceptor

## Comment
  Deleted entry: inositol-trisphosphate 5-kinase. Now included with EC 2.7.1.134, inositol-tetrakisphosphate 1-kinase

## History
  EC 2.7.1.139 created 1992, deleted 2002
